1-(4,4-diphenylbut-3-enyl)-3-piperidinecarboxylic acid
Type: chemical
Organism: Homo sapiens
Identifier: CHEBI:91734

Targets:
- 1-(4,4-diphenylbut-3-enyl)-3-piperidinecarboxylic acid (chemical) down-regulates the activity of SLC6A1 by chemical inhibition. PMID 7851497